MAGEA5P (Homo sapiens): relations recorded in Comparative Toxicogenomics Database

MAGEA5P is affected by benzo[a]pyrene [PMID 27901495]; cadmium dichloride [PMID 21457566].